IGHV1-69: pathway-derived functional interactions
Reactome functional interaction network. Organism: Homo sapiens.

IGHV1-69 acts on [catalysis, same complex, shared input] VAV2, VAV3.
IGHV1-69 acts on [catalysis] C2, C4A, C4B, GAB2, GRAP2, ITK, LAT, LAT2, LCP2, PRKCQ, RAC1, SHC1, TEC.
IGHV1-69 acts on and is acted on by [activation, catalysis, same complex, shared input] C1QA, C1QB, C1QC.
IGHV1-69 acts on and is acted on by [catalysis, same complex, shared input] BLNK, BTK, CD247, CD3G, CD79A, CD79B, FCGR1A, FCGR2A, FCGR3A, GRB2, IGHD, IGHG1, IGHG2, IGHG3, IGHG4, IGHM, IGHV1-2, IGKC, IGKV1-12, IGKV1-16, IGKV1-17, IGKV1-33, IGKV1-39, IGKV1-5, IGKV1D-12, IGKV1D-16, IGKV2-29, IGKV2-30, IGKV2D-28, IGKV2D-30, IGKV2D-40, IGKV3-11, IGKV3-15, IGKV3-20, IGKV3D-20, IGKV4-1, IGKV5-2, IGLC1, IGLC2, IGLC3, IGLC6, IGLC7, IGLV, IGLV1-40, IGLV1-44, IGLV1-47, IGLV1-51, IGLV2-11, IGLV2-14, IGLV2-23, IGLV2-8, IGLV3-1, IGLV3-19, IGLV3-21, IGLV3-25, IGLV3-27, IGLV6-57, IGLV7-43, NCK1, PLCG1, PLCG2, SH3KBP1, SOS1, V1-11, V1-13, V1-16, V1-20, V1-3, V1-5, V1-7, V1-9, V2-11, V2-15, V2-17, V2-19, V2-8, V3-2, V3-3, V3-4, V4-1, V4-2, V4-6, V5-1, V5-4, V5-6, VAV1.
IGHV1-69 acts on and is acted on by [catalysis, shared input] IGHV, IGHV1-46, IGHV2-5, IGHV2-70, IGHV3-11, IGHV3-13, IGHV3-23, IGHV3-30, IGHV3-33, IGHV3-48, IGHV3-53, IGHV3-7, IGHV3-9, IGHV4-34, IGHV4-39, IGHV4-59, IGHV7-81.
IGHV1-69 inhibits (-) and is acted on by [catalysis, inhibition, same complex] LYN.
IGHV1-69 inhibits (-) and is acted on by [catalysis, inhibition] BLK, FYN.
IGHV1-69 is acted on by [activation] CRP.
IGHV1-69 is acted on by [catalysis, inhibition, same complex, shared input] SYK.
IGHV1-69 is acted on by [catalysis] FGR, HCK, SRC, YES1.
IGHV1-69 is functionally linked, without direction, to [same complex, same reaction, shared input] CD22, PTPN6.
IGHV1-69 is functionally linked, without direction, to [same complex, shared input] CRK, DOCK1, ELMO1, ELMO2, FCAMR, FCER1A, FCER1G, FCGR2B, IGLL1, MS4A2, PIK3CA, PIK3CB, PIK3R1, PIK3R2, SERPING1, VPREB1, VPREB3.
IGHV1-69 is functionally linked, without direction, to [same complex] AMBP, C1R, C1S, IGHA1, IGHA2, IGHE, JCHAIN.
IGHV1-69 is functionally linked, without direction, to [shared input] ACTR2, ACTR3, ARPC1A, ARPC1B, ARPC2, ARPC3, ARPC4, ARPC5, MYH2, MYO1C.